Type: complex
Organism: Homo sapiens

Curated causal relations that act on it:
1. ECM (stimulus) up-regulates [this complex].
  Evidence (PMID 30889378; Homo sapiens): Upon binding to the extracellular matrix (ECM), the integrins organize the cytoskeleton and activate intracellular signaling, regulating complex cellular behaviors, including survival, proliferation, migration, and various cell fate transitions
2. Kindlin (protein family: FERMT3, FERMT2, FERMT1) up-regulates the activity of [this complex] by binding.
  Evidence (PMID 29544897; Homo sapiens): Kindlins bind with β-integrin cytoplasmic tails and execute broad biological functions including directed cell migration, proliferation, differentiation and survival.
3. SPP1 (Osteopontin) up-regulates the activity of [this complex] by binding.
  Evidence (PMID 24241034; Homo sapiens): Synovial fibroblasts and macrophages derived from arthritic joints spontaneously secreted tenascin-C and osteopontin. Synovial fibroblasts and macrophages obtained from patients with RA expressed α9β1 integrins, a common receptor for osteopontin and tenascin-C.
4. TLN1 (Talin-1) up-regulates the activity of [this complex] by binding.
  Evidence (PMID 19118207; Mus musculus, blood platelet): Over the past 10 years, the binding of talin to the cytoplasmic tail of integrin-β subunits has been established to have a key role in integrin activation. Binding of the phosphotyrosinebinding (PTB)-domain-like subdomain of the protein 4.1, ezrin, radixin, moesin (FERM) domain of talin to the conserved WxxxNP(I/L)Y motif of the β-integrin tail permits additional weaker interactions between talin and the membrane-proximal region of the tail that trigger integrin activation, probably through the disruption of inhibitory interactions between α- and β-subunit cytoplasmic tails.
5. TNC (Tenascin) up-regulates the activity of [this complex] by binding.
  Evidence (PMID 24241034; Homo sapiens, macrophage, synovial fibroblast): Synovial fibroblasts and macrophages derived from arthritic joints spontaneously secreted tenascin-C and osteopontin. Synovial fibroblasts and macrophages obtained from patients with RA expressed α9β1 integrins, a common receptor for osteopontin and tenascin-C.
  Evidence (PMID 19838819; Homo sapiens): Cells can interact with tenascin-C via cell-surface receptors including integrins α2β1,α7β1, α9β1 and αvβ3, syndecans 1 and 4, annexin II, and epidermal growth factor receptor (EGFR) amongst others (Fig. 1, Table 1).
6. DOK1 (Docking protein 1) down-regulates the activity of [this complex] by binding.
  Evidence (PMID 19118207; Homo sapiens): Integrins also bind to many PTBdomain-containing proteins (Calderwood et al., 2003) – including Dok1 and integrincytoplasmic-domain-associated protein 1 (ICAP1) – and these can compete with talin for binding to integrin and so can impair activation
7. ITGB1BP1 (Integrin beta-1-binding protein 1) down-regulates the activity of [this complex] by binding.
  Evidence (PMID 19118207; Homo sapiens): Integrins also bind to many PTBdomain-containing proteins (Calderwood et al., 2003) – including Dok1 and integrincytoplasmic-domain-associated protein 1 (ICAP1) – and these can compete with talin for binding to integrin and so can impair activation
8. ITGA9 (Integrin alpha-9) is a component of [this complex].
  Evidence (PMID 16988024): Integrins are one of the major families of cell adhesion receptors (Humphries, 2000; Hynes, 2002). All integrins are non-covalently-linked, heterodimeric molecules containing an α and a β subunit. Both subunits are type I transmembrane proteins, containing large extracellular domains and mostly short cytoplasmic domains (Springer and Wang, 2004; Arnaout et al., 2005). Mammalian genomes contain 18 α subunit and 8 β subunit genes, and to date 24 different α,β combinations have been identified at the protein level. Although some subunits only appear in a single heterodimer, twelve integrins contain the β1 subunit, and five contain αV.
9. ITGB1 (Integrin beta-1) is a component of [this complex].
  Evidence (PMID 16988024): Integrins are one of the major families of cell adhesion receptors (Humphries, 2000; Hynes, 2002). All integrins are non-covalently-linked, heterodimeric molecules containing an α and a β subunit. Both subunits are type I transmembrane proteins, containing large extracellular domains and mostly short cytoplasmic domains (Springer and Wang, 2004; Arnaout et al., 2005). Mammalian genomes contain 18 α subunit and 8 β subunit genes, and to date 24 different α,β combinations have been identified at the protein level. Although some subunits only appear in a single heterodimer, twelve integrins contain the β1 subunit, and five contain αV.

Regulated entity: A9/b1 integrin
Identifier: SIGNOR-C166
Members: ITGB1, ITGA9